Pathway figure: Fungal and mammal GSLs biosynthetic pathways and potential targets for new antifungal therapies
Paper: Structural diversity and biological significance of glycosphingolipids in pathogenic and opportunistic fungi. Luciana L. Guimarães, et al. Front Cell Infect Microbiol. 2014;4:138. PMC4174763, Figure 1
Text mining of the figure suggests these Homo sapiens genes: CLTB

Caption: Fungal and mammal GSLs biosynthetic pathways and potential targets for new antifungal therapies. The scheme displays the biosynthetic pathways of fungal GIPCs (left), fungal GlcCer (center), and mammalian GSLs (right). The red arrows indicates the biosynthetic step where the inhibition by AbA and P4/analogs occurs, the red dashed boxes in the glycosphingolipid biosynthetic pathway indicate potential targets for the development of new antifungal therapies. LCB, long chain base; FA, fatty acid; IPC, inositol phosphorylceramide; MIPC, mannosylinositol phosphorylceramide; GIPC, glycosylinositol phosphorylceramide; AbA, Aureobasidin A; P4, D-threo-1-phenyl-2-palmitoyl-3-pyrrolidinopropanol.
